Reaction: homovanillate (MNXM3287) [side 1] = homovanillate (MNXM3287) [side 2]
Mass and charge balanced. Transport between compartments.

The same reaction in each source database:
- BiGG: Homovanillate [model boundary] = Homovanillate [extracellular]
- BiGG: Homovanillate [extracellular] = Homovanillate [cytosol]
- BiGG: Homovanillate [model boundary] = Homovanillate [cytosol]
- VMH: Homovanillate [cytosol] => Homovanillate [extracellular]

Names: Exchange of Homovanillate; HMR 9652; Sink homoval

Source identifiers: BiGG EX_homoval_e, BiGG HMR_9652, BiGG SK_homoval_c, VMH HMR_9652
MetaNetX MNXR143370
